Engineering of microbial cells for L-valine production: challenges and opportunities
Engineering of microbial cells for L-valine production: challenges and opportunities. Hui Gao, et al. Microb Cell Fact. 2021;20:172. PMC8406616, F1

Overview of biosynthetic pathway of L-valine in C.glutamicum, E. coli and B. subtilis. The solid red arrow shows the L-valine synthesis pathway and the solid blue arrow shows the inhibition pathway of L-valine synthesis. The red dotted line shows activation and the blue dotted line shows inhibition. a overview of biosynthetic pathway of L-valine in C.glutamicum; b overview of biosynthetic pathway of L-valine in E. coli; c overview of biosynthetic pathway of L-valine in B. subtilis. AHAS, acetohydroxyacid synthase; AHAIR, acetohydroxyacid isomeroreductase; DHAD, dihydroxyacid dehydratase; TA, transaminase B; AvtA, alanine transaminase; GPDH, glucose-6P dehydrogenase; PGL, 6-phosphogluconolactonase; PGDH, 6P-gluconate dehydrogenase; PGI, phosphoglucose isomerase; PFK, phosphofructokinase; Ldh, Lactate dehydrogenase; IlvA, L-threonine dehydratase; KHT, ketopantoate hydroxymethyltransferase; IPMS, 2-isopropylmalate synthase; LeuA, 2-isopropylmalate synthase; G-6-P, glucose 6-phosphate; F-6-P, fructose 6 phosphate; F16dP, Fructose 1,6 diphosphate; OXA, oxaloacetate; GL6P, gluconolactone 6-phosphate; 6PG, 6-phospho gluconate; Ru5P, ribulose 5-phosphate; EMP, Embden-Meyerhof-Parnas; TCA, tricarboxylic acid cycle; PPP, pentose phosphate pathway
